Metatranscriptomic Analyses Unravel Dynamic Changes in the Microbial and Metabolic Transcriptional Profiles in Artisanal Austrian Hard-Cheeses During Ripening
Metatranscriptomic Analyses Unravel Dynamic Changes in the Microbial and Metabolic Transcriptional Profiles in Artisanal Austrian Hard-Cheeses During Ripening. Narciso Martín Quijada, et al. Front Microbiol. 2022;13:813480. PMC8921697, F4

Metabolism of phenylalanine. The different compounds that are generated in each metabolic pathway are showed and those harboring important organoleptic properties for cheese are colored in orange. The different metabolic pathways can be followed according to the corresponding arrows. Between every pair of compounds, the genes involved in such reactions are shown with their KO name. TPM values of each gene are shown as colored diamonds next to their corresponding KO name, which is colored in blue or green if significant transcription was identified for such KO day 30 or 90, respectively (p < 0.05). Next to the KO names, the horizontal bar-plots represent the percentage of transcripts for that KO and ripening time that was associated with the different taxa.
